LCS1269
Homo sapiens, Comparative Toxicogenomics Database, MeSH C000626357

LCS1269 results in increased cleavage of protein:
- CASP7, CASP9, PARP1 (PMID 35872044)

LCS1269 affects the expression of protein:
- CCNA2, CCNB1, MYT1 (PMID 35872044)

LCS1269 results in decreased phosphorylation of protein:
- MAPK1, MAPK3, RPS6KB1 (PMID 35872044)

LCS1269 affects the expression of mRNA:
- BAX, BCL2 (PMID 35872044)

LCS1269 affects the phosphorylation of protein:
- CDK1, WEE1 (PMID 35872044)

LCS1269 results in increased expression of protein:
- BAX (PMID 35872044)

LCS1269 results in decreased expression of protein:
- BCL2 (PMID 35872044)

Effects on cell and tissue processes:
- LCS1269 results in increased negative regulation of cell cycle G2/M phase transition, in MCF-7 Cells (PMID 35872044)
- LCS1269 results in increased negative regulation of cell cycle G2/M phase transition, in HCT116 Cells (PMID 35872044)
- LCS1269 results in increased negative regulation of mitochondrial membrane potential, in MCF-7 Cells (PMID 35872044)
- LCS1269 results in increased positive regulation of apoptotic process, in MCF-7 Cells (PMID 35872044)
